Relations of Homo sapiens AOX1 in PathBank, through Pathway Commons
Pathway Commons derived these pairs by rule from the database's reactions. Any PMIDs belong to those reactions, and may not test the pair.

AOX1 catalyses a step that precedes the step catalysed by CYBA; CYBB; DUOX1; DUOX2; GPX1 [PMID 43154, 807573, 3457020, 5549561, 8204670, 8428933 and 7 more]; NOX3; NOX4; SUOX; TPO [PMID 43154, 11050152, 14709625].